3-Pyridinecarboxylic acid, 1,4-dihydro-2,6-dimethyl-5-nitro-4-(2-(trifluoromethyl)phenyl)-, Methyl ester
Canis lupus familiaris, Comparative Toxicogenomics Database, MeSH D001498

Effects on cell and tissue processes:
- 3-Pyridinecarboxylic acid, 1,4-dihydro-2,6-dimethyl-5-nitro-4-(2-(trifluoromethyl)phenyl)-, Methyl ester results in increased cardiac muscle contraction, in Blood Vessels (PMID 7685384)
- 3-Pyridinecarboxylic acid, 1,4-dihydro-2,6-dimethyl-5-nitro-4-(2-(trifluoromethyl)phenyl)-, Methyl ester results in increased regulation of blood pressure, in Blood Vessels (PMID 7685384)
